MNXR144805: Unbranched, glucose lipoteichoic acid synthesis

Reaction: Unbranched, glucose lipoteichoic acid = 3.97e-05 Myristoyllipoteichoic acid (n=24), linked, glucose substituted + 3.94e-05 Palmitoyllipoteichoic acid (n=24), linked, glucose substituted + 3.92e-05 Stearoyllipoteichoic acid (n=24), linked, glucose substituted
Not balanced or not checked.

The same reaction in each source database:
- ModelSEED rxn12474 (Unbranched, glucose lipoteichoic acid synthesis): 3.94e-05 Palmitoyllipoteichoic acid (n=24), linked, glucose substituted + 3.97e-05 Myristoyllipoteichoic acid (n=24), linked, glucose substituted + 3.92e-05 Stearoyllipoteichoic acid (n=24), linked, glucose substituted = Unbranched, glucose lipoteichoic acid
